CCR7 (Homo sapiens): relations recorded in Comparative Toxicogenomics Database
Pathway Commons computed the links between genes from records about chemicals. Many just mean that two genes share a chemical or a treatment in the cited papers.

CCR7 has its expression controlled by CSF2 [PMID 18952292]; HNRNPD [PMID 21135123]; IFNG [PMID 18952292]; IL13 [PMID 18952292]; IL1B [PMID 18952292]; IL4 [PMID 18952292]; IL6 [PMID 18952292]; INS [PMID 28628672]; NR1I2 [PMID 21127053]; TNF [PMID 15304089, 18952292].
CCR7 is affected by 1-chloro-2,4-dinitrobenzene [PMID 15304089, 15737199, 17374397, 17636246, 19159591, 19371601 and 2 more]; 1-nitropyrene [PMID 19428942]; 15-acetyldeoxynivalenol [PMID 23792671]; 2,3,7,8-tetrachlorodibenzodioxine [PMID 20106945, 21632981, 27783115, 29673856]; 2-palmitoylglycerol [PMID 37199045]; 3,3',5,5'-tetrabromobisphenol A [PMID 33476716]; 3-isobutyl-1-methyl-7H-xanthine [PMID 28628672]; 4-(ethoxymethylene)-2-phenyloxazol-5-one [PMID 17374397]; 5-aza-2'-deoxycytidine [PMID 23300844]; 9-cis-retinoic acid [PMID 17475839]; Bandrowski's base [PMID 18202158, 19665512]; Delta(9)-tetrahydrocannabinol [PMID 32103029]; Monobutylphthalate [PMID 30398665]; N(alpha)-methyl-L-tryptophan [PMID 31054353]; N-methyl-4-phenylpyridinium [PMID 24810058]; Rosiglitazone [PMID 17475839]; S-(1,2-dichlorovinyl)-L-cysteine [PMID 35811015]; aflatoxin B1 [PMID 22100608, 27153756]; albendazole [PMID 16861626]; alpha-hexylcinnamaldehyde [PMID 37326882]; aluminium hydroxide [PMID 18390722]; ammonium hexachloroplatinate [PMID 19371601]; asbestos [PMID 22398240]; benzo[a]pyrene [PMID 20106945, 21632981, 21871943, 27901495, 32234424]; bisphenol A [PMID 28628672, 30398665].
CCR7 is affected by butanal [PMID 26079696]; cadmium atom [PMID 22562489]; cisplatin [PMID 23300844, 27392435]; copper(II) sulfate [PMID 19549813]; cyclosporin A [PMID 20106945, 21632981]; dexamethasone [PMID 28463086, 28628672]; diuron [PMID 35967413]; ethylparaben [PMID 37690743]; eugenol [PMID 17374397]; fingolimod hydrochloride [PMID 28662296]; formaldehyde [PMID 23649840]; fragrance [PMID 24768652]; hydroxycitronellal [PMID 17936526]; indole-3-methanol [PMID 27783115]; indometacin [PMID 28628672]; iron(2+) sulfate (anhydrous) [PMID 19428942]; ivermectin [PMID 16861626]; leflunomide [PMID 28988120]; lipopolysaccharide [PMID 21135123, 22687549, 27783115, 33049506, 35811015]; mono(2-ethylhexyl) phthalate [PMID 30398665]; monobenzyl phthalate [PMID 30398665]; nickel atom [PMID 24768652, 25583101]; nickel dichloride [PMID 15737199]; nickel sulfate [PMID 15304089, 16780908, 17374397, 18202158, 21697260]; paracetamol [PMID 26690555].
CCR7 is affected by paraquat [PMID 34097952]; perfluorooctane-1-sulfonic acid [PMID 32219433]; phenobarbital [PMID 19084549]; prostaglandin E2 [PMID 16303787, 18952292]; quercetin [PMID 21632981]; resorcinol [PMID 21697260]; rifampicin [PMID 21127053]; silicon dioxide [PMID 19428942, 25895662]; sodium arsenite [PMID 12676792, 34032870]; sodium dodecyl sulfate [PMID 19371601]; tributylstannane [PMID 19371601]; urethane [PMID 28818685]; valproic acid [PMID 25979313, 28001369].
CCR7 is in a complex with AHR.